2,4-Dichlorophenoxyacetic Acid
Cricetulus griseus, Comparative Toxicogenomics Database, MeSH D015084

2,4-Dichlorophenoxyacetic Acid results in decreased activity of protein:
- ODC1 (PMID 2017772)
